MNXR207207: reaction in the MetaNetX namespace

Reaction: L-citrulline (MNXM1582139) [side 1] + L-serine (MNXM737787) [side 2] = L-citrulline (MNXM1582139) [side 2] + L-serine (MNXM737787) [side 1]
Mass and charge balanced. Transport between compartments.

The same reaction in each source database:
- VMH r2059: L-serine [cytosol] + L-citrulline [extracellular] => L-serine [extracellular] + L-citrulline [cytosol]
